Organism: Escherichia coli (strain ATCC 8739 / DSM 1576 / NBRC 3972 / NCIMB 8545 / WDCM 00012 / Crooks)

Sub-pathway: 2-dehydro-3-deoxy-D-gluconate from pectin
Step 4 of 5: 4-deoxy-L-threo-5-hexosulose-uronate ketol-isomerase, gene kduI (EcolC_0872), UniProt B1IU01, EC 5.3.1.17
  5-dehydro-4-deoxy-D-glucuronate = 3-deoxy-D-glycero-2,5-hexodiulosonate [RHEA:23896]
  Cofactors: Zn(2+)
  Evidence for the pathway: by sequence model

Pathway: pectin degradation (glycan metabolism) in Escherichia coli (strain ATCC 8739 / DSM 1576 / NBRC 3972 / NCIMB 8545 / WDCM 00012 / Crooks).
